MNXR205424: reaction in the MetaNetX namespace

Reaction: (S)-carnitine (MNXM1105736) [side 1] + Stearidonyl carnitine (MNXM1372546) [side 2] = (S)-carnitine (MNXM1105736) [side 2] + Stearidonyl carnitine (MNXM1372546) [side 1]
Mass and charge balanced. Transport between compartments.
Compounds:
- (S)-carnitine (MNXM1105736; chebi:11060), C7H15NO3, charge 0, SMILES C[N+](C)(C)C[C@@H](O)CC(=O)[O-]
- Stearidonyl carnitine (MNXM1372546; chebi:175355), C25H41NO4, charge 0, SMILES CC/C=C\C/C=C\CC/C=C\CC/C=C\CCC(=O)OC(CC(=O)[O-])C[N+](C)(C)C

The same reaction in each source database:
- VMH HMR_2715: L-Carnitine [mitochondrion] + stearidonyl carnitine [cytosol] => L-Carnitine [cytosol] + stearidonyl carnitine [mitochondrion]
- VMH HMR_2861: L-Carnitine [endoplasmic reticulum] + stearidonyl carnitine [cytosol] => L-Carnitine [cytosol] + stearidonyl carnitine [endoplasmic reticulum]
